Methionine and Polyamine metabolism

Organism: Plasmodium falciparum 3D7
Source: Malaria Parasite Metabolic Pathways (MPMP)

Roles in the map and the genes that fill them:
- Adenosine deaminase: PF3D7_1029600 (adenosine deaminase)
- Adenosylhomocysteinase: PF3D7_0520900 (S-adenosyl-L-homocysteine hydrolase adenosylhomocysteinase)
- Adenosylmethionine decarboxylase: PF3D7_1033100 (S-adenosylmethionine decarboxylase/ornithine decarboxylase)
- DNA (cytosine-5-)-methyltransferase: PF3D7_0727300 (DNA (cytosine-5)-methyltransferase)
- Homocysteine S-methyltransferase: PF3D7_1233700 (homocysteine S-methyltransferase, putative)
- Methionine adenosyl transferase: PF3D7_0922200 (S-adenosylmethionine synthetase)
- Methionine S-methyltransferase: PF3D7_1020400 (rRNA(cytosine-c(5))-methyltransferase, putative)
- Methionine S-methyltransferase: PF3D7_1450600 (S-adenosylmethionine-dependent methyltransferase, putative)
- methionyl-tRNA formyltransferase: PF3D7_1313200 (methionyl-tRNA formyltransferase, putative)
- methyltransferase, putative: PF3D7_1303100
- Met-tRNA ligase: PF3D7_1005000 (methionine--tRNA ligase, putative)
- Met-tRNA ligase: PF3D7_1034900 (methionine--tRNA ligase)
- mRNA(2-D-methyladenosine-N6-methyltransferase): PF3D7_0729500 (n6-adenosine-methyltransferase mt-a70; METTL3)
- mRNA(2-D-methyladenosine-N6-methyltransferase): PF3D7_1350700 (N6-adenine-specific methylase, putative)
- ornithine aminotransferase: PF3D7_0608800
- Ornithine carbamoyltransferase: PF3D7_1344800 (aspartate carbamoyltransferase)
- Ornithine decarboxylase: PF3D7_1033100 (S-adenosylmethionine decarboxylase/ornithine decarboxylase)
- phosphoethanolamine N-methyltransferase: PF3D7_1343000
- Protein-L-isoaspartate(D-aspartate) O-methyltransferase: PF3D7_1432700 (protein-L-isoaspartate(D-aspartate) O-methyltransferase, putative)
- Purine nucleoside phosphorylase: PF3D7_0513300 (purine nucleoside phosphorylase)
- pyrroline-5-carboxylate reductase: PF3D7_1357900 (pyrroline-5-carboxylate reductase, putative)
- S-adenosyl-methyltransferase, putative: PF3D7_1236700
- Spermidine synthase: PF3D7_1129000 (spermidine synthase)
- tRNAmet: PF3D7_1339100 (tRNA Methionine)

Category: Biochemistry > Amino acid metabolism
